Relations of Homo sapiens ZNF280C in Comparative Toxicogenomics Database, through Pathway Commons
This database curates links between chemicals and genes. Its gene-to-gene pairs are inferred by rule, often only because both genes are linked to the same chemical, so the cited papers may not show a direct effect.

ZNF280C has its expression controlled by NOG [PMID 27188386].
ZNF280C has its state changed by CXCL8 [PMID 25435355, 28238931]; HSPA1A [PMID 25435355, 31730894]; OGA.
ZNF280C is affected by (+)-catechin [PMID 24763279]; (-)-epigallocatechin 3-gallate [PMID 22079256]; 17beta-estradiol [PMID 31614463]; 2-methylcholine [PMID 21179406]; Arsenic [PMID 25304211]; FR900359 [PMID 37730182]; aflatoxin B1 [PMID 20106945]; all-trans-retinoic acid [PMID 33167477]; benzo[a]pyrene [PMID 25435355, 27901495, 30157460]; cadmium dichloride [PMID 33770205]; caffeine [PMID 35688186]; clorgyline [PMID 19691856]; copper(II) sulfate [PMID 19549813]; dorsomorphin [PMID 27188386]; doxorubicin [PMID 29803840]; enzyme inhibitor [PMID 23301498]; hydroxyurea [PMID 33770205]; leflunomide [PMID 28988120]; panobinostat [PMID 33770205]; paracetamol [PMID 22230336, 29067470]; phenylmercury acetate [PMID 26272509, 27188386]; potassium chromate [PMID 22079256]; potassium dichromate [PMID 23718831]; silicon dioxide [PMID 25895662]; sunitinib [PMID 31533062].
ZNF280C is affected by tacedinaline [PMID 33770205]; valproic acid [PMID 23179753, 24383497, 24935251, 26272509, 27188386, 28001369 and 1 more].